Reaction: Dopaquinone <=> 2-Carboxy-2,3-dihydro-5,6-dihydroxyindole
KEGG reaction R02962

## Equation
Dopaquinone <=> 2-Carboxy-2,3-dihydro-5,6-dihydroxyindole

## Compounds
- Dopaquinone (C00822, C9H9NO4)
- 2-Carboxy-2,3-dihydro-5,6-dihydroxyindole (C05604, C9H9NO4)

## Substrate-product pairs
- Dopaquinone / 2-Carboxy-2,3-dihydro-5,6-dihydroxyindole (RC00817)

## Pathways
- Tyrosine metabolism (map00350)
- Metabolic pathways (map01100)

## Comment
- spontaneous
